A KEGG module

Required orthologs, block by block:
(1) complex of double-strand break repair protein MRE11 (MRE11, K10865) + DNA repair protein RAD50 (RAD50, K10866) + DNA repair protein XRS2 (XRS2, K10868) Genes: human MRE11, RAD50; budding yeast MRE11, RAD50, XRS2; Arabidopsis MRE11, RAD50.

Logical definition:
K10865+K10866+K10868

Name of this module: MRX complex
KEGG module M00292
Type: Structural complex
This entry has been withdrawn from the current release.
